XXLG xyloglucan oligosaccharide (cpd23849) in ModelSEED biochemistry

formula C45H76O38, charge 0, mass 1224.0; SMILES OC[C@H]1O[C@@H](O[C@H]2[C@@H](OC[C@H]3O[C@@H](O[C@H]4[C@H](O)[C@@H](O)C(O)O[C@@H]4CO)[C@H](O)[C@@H](O)[C@@H]3O[C@@H]3O[C@H](CO[C@H]4OC[C@@H](O)[C@H](O)[C@H]4O)[C@@H](O[C@@H]4O[C@H](CO[C@H]5OC[C@@H](O)[C@H](O)[C@H]5O)[C@@H](O)[C@H](O)[C@H]4O)[C@H](O)[C@H]3O)OC[C@@H](O)[C@@H]2O)[C@H](O)[C@@H](O)[C@H]1O; InChIKey UJNIQUVNFJIFMG-HAPMVKCTSA-N

MetaCyc CPD-13376

Formed in:
- H2O [inside] + ATP [inside] + XXLG xyloglucan oligosaccharide [outside] => ADP [inside] + Phosphate [inside] + H+ [inside] + XXLG xyloglucan oligosaccharide [inside] (rxn18520, EC 3.6.3.18)
- H2O + Xyloglucan <=> XXXG xyloglucan oligosaccharide + XXLG xyloglucan oligosaccharide + XLXG xyloglucan oligosaccharide + XLLG xyloglucan oligosaccharide (rxn22866, EC 3.2.1.155)
- H2O + XXFG xyloglucan oligosaccharide <=> L-Fucose + XXLG xyloglucan oligosaccharide (rxn45296)
Consumed in:
- H2O + XXLG xyloglucan oligosaccharide <=> beta D-Galactose + XXXG xyloglucan oligosaccharide (rxn22867, EC 3.2.1.23)
- H2O + XXLG xyloglucan oligosaccharide <=> Galactose + XXXG xyloglucan oligosaccharide (rxn45200)